Caption: Hypothetical model of lymphopenia-induced homeostatic proliferation (LIP) in response to T cell depletion. Rabbit polyclonal anti-thymocyte globin ATG (rATG) and alemtuzumab are the two biologics most frequently used in T cell depleting protocols to reduce the frequency of alloreactive T cells from the T cell repertoire of patients immediately after transplantation. This clinical intervention aims at preventing early episodes of acute graft rejection and permits post-transplant tapering of immunosuppression. Whole-body irradiation of the recipient is also applied in allogeneic bone marrow transplantation to allow the engraftment of donor stem cells that also depletes the peripheral compartment of T cells. In the depicted hypothetical model, repopulation of the peripheral T cell repertoire occurs via thymus output of recent thymic emigrants and peripheral expansion of predominantly residual effector/memory T cells along with a very small population of naïve T cells resistant to T cell depletion or irradiation. Two waves of T cell repopulation occur in response to lymphopenia to restore a depleted lymphoid peripheral compartment rich in growth factors and space to repopulate. First, the few remaining residual naïve T cells and more abundant residual effector/memory T cells quickly proliferate (fast spontaneous proliferation). After this initial repopulation wave, a second wave of slow T cell proliferation starts. In the presence of an intact thymus, recent thymic emigrants actively exit the thymus and enter the peripheral compartment, in which they are converted into effector/memory T cells while replicating. This wave of thymic output also contains thymic Tregs (tTregs) that, along with pTregs converted from naïve T cells under the influence of TGF-β, configure the Tregs peripheral pool. Thymic emigration is paramount to regulate the rate of recovery of the peripheral T cell pool through a process termed lymphopenia-induced slow proliferation. During this phase of in vivo T cell reconstitution, expansion of Tregs can be favored by the administration of IL-2/anti-IL-2 immune complexes that, combined with agonist signaling through TNFR, provides an advantage to Tregs over alloreactive T cells and tips the balance towards regulation instead of aggressive response. Through this approach of selective expansion of Tregs during T cell repopulation, a more effective modulation of effector alloreactive T cell responses can be achieved in conditioning regimens that require mild T cell depletion in the peri-transplant period. The predominant pathway in the presence of thymic activity is slow proliferation that restores a complete T cell repertoire with sufficient TCR diversity and protects from autoimmunity. Red zigzag arrow: irradiation and blued dotted arrow at the balance indicates the increase in weight of Tregs expansion.
Paper: The Role of TNFR2 and DR3 in the In Vivo Expansion of Tregs in T Cell Depleting Transplantation Regimens. Jose-Ignacio Rodriguez-Barbosa, et al. Int J Mol Sci. 2020 May;21(9):3347. PMC7247540, F2
Pathway figure: Lymphopenia-induced homeostatic proliferation (LIP) in response to T cell depletion
